# SLC67A1
Organism: Homo sapiens
Identifier: Q96BI1
Protein name: Solute carrier family 67 member A1

Regulation collected from pathway and interaction resources:
1. RNF167 (E3 ubiquitin-protein ligase RNF167) inhibits SLC67A1 [Lit-BM-17, SIGNOR; PMID 16314844]
2. SP1 (Transcription factor Sp1) activates SLC67A1 [SPIKE; PMID 18996451]
3. AR (Androgen receptor) regulates transcription of SLC67A1 [HTRIdb; PMID 20610535]

Intercellular roles and location: intracellular, plasma membrane, receptor, transmembrane, transporter